Polyunsaturated fatty acid biosynthesis in Nostoc sp. (strain 36)

Class: Lipid metabolism

Member: sn-1 acyl-lipid omega-3 desaturase (ferredoxin), gene desB, UniProt Q704F0, EC 1.14.19.36
  a 1-[(9Z,12Z)-octadecdienoyl]-2-acyl-glycerolipid + 2 reduced [2Fe-2S]-[ferredoxin] + O2 + 2 H(+) => a 1-[(9Z,12Z,15Z)-octadectrienoyl]-2-acyl-glycerolipid + 2 oxidized [2Fe-2S]-[ferredoxin] + 2 H2O [RHEA:46784]
  a 1-[(6Z,9Z,12Z)-octadectrienoyl]-2-acyl-glycerolipid + 2 reduced [2Fe-2S]-[ferredoxin] + O2 + 2 H(+) => a 1-[(6Z,9Z,12Z,15Z)-octadectetraenoyl]-2-acyl-glycerolipid + 2 oxidized [2Fe-2S]-[ferredoxin] + 2 H2O [RHEA:46788]
  Cofactors: Fe(2+)
  Location: Membrane; Multi-pass membrane protein
  Evidence for the pathway: curator inference (PMID:17697671)
